RHEA:51960: (Z)-2-methylpropanal oxime = 2-methylpropanenitrile + H2O

Left side:
- (Z)-2-methylpropanal oxime: CHEBI:61144; formula C4H9NO, charge 0; SMILES CC(C)/C=N\O
Right side:
- 2-methylpropanenitrile [isobutyronitrile]: CHEBI:28638; formula C4H7N, charge 0; SMILES CC(C)C#N
- H2O [water]: CHEBI:15377; formula H2O, charge 0; SMILES O
Reaction SMILES (left to right): [H]/C(=N/O)C(C)C>>CC(C)C#N.[H]O[H]
Status: approved, chemically balanced.
Cross-references: MetaCyc RXN-5081; KEGG R11641
Comment: RHEA:51960 part of RHEA:51952
Specific form of: an aliphatic aldoxime = a nitrile + H2O (RHEA:11316)

Literature: PMID:21045121
